unm_tn14 (ZFIN:ZDB-GENE-070117-328)
GO-CAM causal activity model. Organism: Danio rerio.

Annotated activities:
- ZDB-GENE-070117-328 acts causally upstream of or within developmental pigmentation [mutant phenotype: PMID 9007256]